Data on one enzyme class from the literature (BRENDA) (part 2 of 2)
Reaction: Cypridina luciferin + O2 = Oxidized Cypridina luciferin + CO2 + hnu

Kanie, S.; Komatsu, M.; Mitani, Y. Luminescence of Cypridina luciferin in the presence of human plasma alpha 1-acid glycoprotein (2020), Int. J. Mol. Sci., 21, 7516 .
Organisms: Cypridina noctiluca
Natural substrates and products: Cypridina luciferin + O2 -> oxidized Cypridina luciferin + CO2 + hv
Activators (+): human plasma alpha 1-acid glycoprotein (a mixture of human plasma alpha 1-acid glycoprotein (hAGP) and Cypridina luciferin produces light. The total value of the luminescence intensity over 60 s is over 12.6fold higher than those in the presence of ovalbumin, human serum albumin, or bovine serum albumin. In the presence of heat-treated hAGP, the luminescence intensity of Cypridina luciferin was lower than in the presence of intact hAGP)
Inhibitors (-): chlorpromazine (which binds to human plasma alpha 1-acid glycoprotein, shows an inhibitory effect on the luminescence of Cypridina luciferin, both in the presence of human plasma alpha 1-acid glycoprotein and a recombinant Cypridina luciferase)
Function: physiological function (the enzyme enables Cypridina luciferin to emit light efficiently through an oxidation reaction)

Bessho-Uehara, M.; Yamamoto, N.; Shigenobu, S.; Mori, H.; Kuwata, K.; Oba, Y. Kleptoprotein bioluminescence Parapriacanthus fish obtain luciferase from ostracod prey (2020), Sci. Adv., 6, eaax4942 .
Organisms: Cypridina noctiluca, Vargula hilgendorfii
Natural substrates and products: Cypridina luciferin + O2 -> oxidized Cypridina luciferin + CO2 + hv [Cypridina noctiluca]
Inhibitors (-): dithiothreitol [Cypridina noctiluca, Vargula hilgendorfii]
Function: evolution (Parapriacanthus ransonneti, a bioluminescent fish, obtains not only its luciferin but also its luciferase enzyme from bioluminescent ostracod prey. Experiments where fish are fed with Vargula hilgendorfii, demonstrate the specific uptake of the luciferase to the fish's light organs. This kleptoprotein system allows an organism to use novel functional proteins that are not encoded in its genome and provides an evolutionary alternative to DNA-based molecular evolution) [Vargula hilgendorfii]; evolution (Parapriacanthus ransonneti, a bioluminescent fish, obtains not only its luciferin but also its luciferase enzyme from bioluminescent ostracod prey. The enzyme purified from the fish's light organs is identical to the luciferase of Cypridina noctiluca, a bioluminescent ostracod that they feed upon. This kleptoprotein system allows an organism to use novel functional proteins that are not encoded in its genome and provides an evolutionary alternative to DNA-based molecular evolution) [Cypridina noctiluca]
Stability: resistant to the treatment of proteases, heat, or urea, [Vargula hilgendorfii]; the enzyme is resistant to the treatment of proteases, heat, or urea [Cypridina noctiluca]

Enzyme: EC 1.13.12.6: Cypridina-luciferin 2-monooxygenase.
Kanie 2020, Protein: CnL (Q75R40)
Kanie 2020, Names used: CLase; Cypridina luciferase
Bessho-Uehara 2020, Protein: CnL (Q75R40) [Cypridina noctiluca]; P17554 [Vargula hilgendorfii]